EC 1.3.1.48: 15-oxoprostaglandin 13-reductase

Other names: 15-oxo-Delta(13)-prostaglandin reductase; prostaglandin 13-reductase
Class: Oxidoreductases (EC 1.-.-.-) > Acting on the CH-CH group of donors (EC 1.3.-.-) > With NAD(+) or NADP(+) as acceptor (EC 1.3.1.-)
Reaction catalysed:
- 13,14-dihydro-15-oxo-prostaglandin E2 + NADP(+) = 15-oxoprostaglandin E2 + NADPH + H(+)
- 13,14-dihydro-15-oxo-prostaglandin E2 + NAD(+) = 15-oxoprostaglandin E2 + NADH + H(+)
Rhea reactions: 13,14-dihydro-15-oxo-prostaglandin E2 + NADP(+) = 15-oxoprostaglandin E2 + NADPH + H(+) (RHEA:11912); 13,14-dihydro-15-oxo-prostaglandin E2 + NAD(+) = 15-oxoprostaglandin E2 + NADH + H(+) (RHEA:11916)
Comments:
- Reduces 15-oxoprostaglandins to 13,14-dihydro derivatives.
- The enzyme from placenta is specific for NAD(+).

Swiss-Prot proteins (15 in 8 organisms):
- Bos taurus (Bovine): PTGR1 (Q3SZJ4), PTGR2 (Q32L99), PTGR3 (Q24K16)
- Cavia porcellus (Guinea pig): Ptgr1 (Q9EQZ5)
- Homo sapiens (Human): PTGR1 (Q14914), PTGR2 (Q8N8N7), PTGR3 (Q8N4Q0)
- Mus musculus (Mouse): Ptgr1 (Q91YR9), Ptgr2 (Q8VDQ1), Ptgr3 (Q8BGC4)
- Oryctolagus cuniculus (Rabbit): PTGR1 (Q28719)
- Pongo abelii (Sumatran orangutan) (Pongo pygmaeus abelii): PTGR2 (Q5R806)
- Rattus norvegicus (Rat): Ptgr1 (P97584), Ptgr2 (Q5BK81)
- Sus scrofa (Pig): PTGR1 (Q29073)
